5 reactions in ModelSEED biochemistry, ordered through shared intermediates.

1. L-Leucine:2-oxoglutarate aminotransferase (rxn00806): 2-Oxoglutarate + L-Leucine <=> L-Glutamate + 4MOP. EC 2.6.1.42, 2.6.1.6, 2.6.1.67; dG'0 -0.4 +/- 0.1 kcal/mol (openTECR)
2. unnamed reaction (rxn45233): NAD + D-2-Hydroxyisocaproate <=> NADH + H+ + 4MOP. EC 1.1.1.345; dG'0 6.1 +/- 0.7 kcal/mol (eQuilibrator)
3. unnamed reaction (rxn40585): NADH + H+ + 4-methylpent-2-enoyl-CoA => NAD + 4-methylpentanoyl-CoA. EC 1.3.1.44; dG'0 -15.5 +/- 0.4 kcal/mol (eQuilibrator)
4. unnamed reaction (rxn42773): D-2-Hydroxyisocaproate + 4-methylpentanoyl-CoA <=> (R)-2-hydroxyisocaproyl-CoA + 4-methylpentanoate. EC 2.8.3.24; dG'0 -0.0 +/- 0.0 kcal/mol (eQuilibrator)
5. unnamed reaction (rxn43902): (R)-2-hydroxyisocaproyl-CoA <=> H2O + 4-methylpent-2-enoyl-CoA. EC 4.2.1.157; dG'0 0.6 +/- 0.4 kcal/mol (eQuilibrator)

The MetaCyc pathway above is L-leucine degradation IV (Stickland reaction).
Classes: L-leucine Degradation; Proteinogenic Amino Acid Degradation; Amino Acid Degradation; Degradation/Utilization/Assimilation